Target: CysLT1 receptor
Class: G protein-coupled receptor
Family: Leukotriene receptors
Genes: human CYSLTR1; mouse Cysltr1; rat Cysltr1

Ligands:
1. Endogenous: LTC4 (agonist, full agonist; pIC50 6.4-6.5; human; against [3H]LTD4 in COS-7 cells; PMID 10391245)
2. Endogenous: LTC4 (agonist, full agonist; pEC50 7.4-7.7; human; Ca2+ mobilisation assay in COS-7 or HEK-293 cells; PMID 10462554, 10913337, 11093801)
3. Endogenous: LTC4 (agonist, full agonist; pKi 7.0-8.1; human; Ki1 and Ki2 against [3H]LTD4 in human lung parenchyma; PMID 9547367)
4. Endogenous: LTC4 (agonist, full agonist; pEC50 7.7; human; pigment dispersion in X. laevis melanophores; PMID 10391245)
5. Endogenous: LTD4 (agonist, full agonist; pEC50 9.4; human; pigment dispersion in X. laevis melanophores; PMID 10391245)
6. Endogenous: LTD4 (agonist, full agonist; pEC50 8.5; human; Ca2+ mobilisation assay in U937 cells; PMID 14518564)
7. Endogenous: LTD4 (agonist, full agonist; pEC50 7.3-9.2; human; Ca2+ mobilisation assay in COS-7 or HEK-293 cells; PMID 10391245, 10462554, 10913337, 11093801, 21753081, 17558309)
8. Endogenous: LTD4 (agonist, full agonist; pEC50 8.5; human; Ca2+ activated chloride conductance in X. laevis oocytes; PMID 10391245)
9. Endogenous: LTD4 (agonist, full agonist; pIC50 8.1; human; against [3H]LTD4 in HEK-293 cells; PMID 10462554)
10. Endogenous: LTE4 (agonist, partial agonist; pKi 7.0-7.8; human; Ki against [3H]LTD4 in human lung parenchyma; PMID 9547367)
11. Endogenous: LTE4 (agonist, partial agonist; pEC50 6.7; human; pigment dispersion in X. laevis melanophores; PMID 10391245)
12. Endogenous: LTE4 (agonist, partial agonist; pEC50 6.6-7.2; human; Ca2+ mobilisation assay in COS-7 or HEK-293 cells; PMID 10462554, 10913337, 11093801)
13. Endogenous: LTE4 (agonist, partial agonist; pIC50 6.6-7.0; human; against [3H]LTD4 in COS-7 cells; PMID 10391245)
14. Endogenous: LTE4 (agonist, partial agonist; pEC50 6.4; human; aequorin-based Ca2+ assay in HEK-293 cells; PMID 21078884)
15. Approved drug: montelukast (antagonist, selective; pKi 8.6; human; PMID 11996896)
16. Approved drug: montelukast (antagonist; pIC50 8.6; human; against 33nM LTD4 Ca2+ mobilization assay in HEK-293; PMID 10462554)
17. Approved drug: montelukast (antagonist, selective; pIC50 8.3-8.6; human; PMID 10391245, 10462554)
18. Approved drug: pranlukast (antagonist; pIC50 8.1-8.4; human; against [3H]LTD4 in COS-7 or HEK-293 cells; PMID 10391245, 10462554)
19. Approved drug: pranlukast (antagonist; pKi 7.1-8.8; human; PMID 11996896, 9504401)
20. Approved drug: pranlukast (antagonist; pIC50 10.0; human; against 33nM LTD4 Ca2+ mobilization assay in HEK-293; PMID 10462554)
21. Approved drug: zafirlukast (antagonist; pIC50 9.6; human; against 33nM LTD4 Ca2+ mobilization assay in HEK-293; PMID 10462554)
22. Approved drug: zafirlukast (antagonist; pIC50 7.7; human; against 10nM LTD4 aequorin-based Ca2+ assay in CHO cells; PMID 20423349)
23. Approved drug: zafirlukast (antagonist, selective; pKi 8.9; human; zafirlukast is only about 100-fold selective for CysLT1; PMID 11996896, 9504401)
24. Approved drug: zafirlukast (antagonist, selective; pIC50 8.6-8.7; human; PMID 10391245, 10462554)
25. N-methyl LTC4 (agonist, partial agonist; pEC50 5.7; human; aequorin-based Ca2+ assay in HEK-293 cells; PMID 21078884)
26. [3H]LTD4 (agonist; pKd 8.0-10.7; human)
27. [3H]LTD4 (agonist, full agonist; pKd 9.3; human; in U937 cells; PMID 14518564)
28. [3H]LTD4 (agonist, full agonist; pKd 8.2-10.2; human; Kd1 and Kd2 in COS-7 cells; PMID 10391245, 16306225)
29. [3H]LTD4 (agonist, full agonist; pKd 8.6-10.6; human; Kd1 and Kd2 in human lung parenchyma; PMID 9547367, 9504401)
30. BAYu9773 (antagonist; pIC50 5.3; human; against 10nM LTD4 aequorin-based Ca2+ assay in CHO cells; PMID 20423349)
31. BAYu9773 (antagonist; pIC50 6.4; human; against 10nM LTD4 Ca2+ mobilization assay in HEK-293; PMID 11093801)
32. BayCysLT2 (antagonist; pA2 6.4; human; against LTD4 Ca2+ mobilisation assay in COS-7 cells; PMID 21753081)
33. ICI198615 (antagonist, selective; pKi 9.7; guinea pig; PMID 2170649)
34. MK-571 (antagonist, selective; pIC50 8.0; human; PMID 10391245)
35. SR2640 (antagonist, selective; pKi 8.7; human)
36. [3H]ICI-198615 (antagonist; pKd 10.6; human; PMID 1329767)
37. compound 13e [PMID: 31811124] (antagonist, selective; pIC50 9.0; human; PMID 31811124)
38. compound 15b [PMID: 31811124] (antagonist; pIC50 6.9; human; PMID 31811124)
39. iralukast (antagonist; pKi 7.8; human; against [3H]LTD4 in human lung parenchyma; PMID 9504401)
40. pobilukast (antagonist; pIC50 8.3; human; against 33nM LTD4 Ca2+ mobilization assay in HEK-293; PMID 10462554)
41. pobilukast (antagonist; pIC50 7.5; human; against [3H]LTD4 in HEK-293; PMID 10462554)
42. pobilukast (antagonist; pKi 7.1; human; PMID 9547367)
43. sulukast (antagonist, selective; pKi 8.3; human)
44. triple modulator 10 [PMID: 29878767] (antagonist; pA2 8.7; human; PMID 29878767)
45. verlukast (antagonist, selective; pIC50 8.0; human; PMID 1666333)
46. verlukast (antagonist, selective; pIC50 8.1; human; PMID 1666333)

Rank order of potency: LTD4 > LTC4 > LTE4 (Human)